Evolution of Fox genes and their role in development and disease
The evolution of Fox genes and their role in development and disease. Sridhar Hannenhalli, et al. Nat Rev Genet. ;10(4):233-240. PMC2733165, Figure 3

a | In the absence of insulin binding, FoxO is a transcriptional activator of multiple insulin-responsive (IR) genes.b | Engagement of the phosphatidylinositol 3-kinase (PI3K) pathway in response to insulin or other factors leads to the activation of Akt and to the phosphorylation (P) of FoxO proteins on crucial serine and threonine residues (Thr24, Ser256 and Ser319 in FOXO1)–. Phosphorylation seems to be sequential and Ser256 is phosphorylated first. Ser256 phosphorylation is sufficient for reduced DNA- binding affinity, presumably because this residue is located in the basic region of the DNA-binding domain, but nuclear exclusion also requires phosphorylation of the other two residues, Thr24 and Ser319 (REF. ). Therefore, an elegant mechanism for insulin-dependent gene inhibition exists: insulin binding to its receptor on the cell surface initiates PI3K and Akt activation, followed by FoxO phosphorylation, nuclear exclusion and loss of transcriptional activation.

Possible Homo sapiens genes, matched automatically to the figure's text: PIK3R4, FOXO1, PIK3R5, FOXO3, PIK3CA, FOXO6, PIK3CD, FOXO4, AKT3, PIK3R6, AKT1, PIK3CB, PIK3R3, AKT2, PIK3CG
